Organism: Mus musculus

Receptors in cell-cell communication lists:
Acvrl1 (Activin receptor type-1-like): listed by Baccin 2020, Cain 2020, CellTalkDB, ConnectomeDB2025, NicheNet v1, OmniPath ligrecextra, Skelly 2018, Yuzwa 2016; inferred from the human pair; stimulation; Cytokine; secreted ligand; curators' verdict: not expressed; PMID 27748860, 17068149, 22799562, 15851468, 17311849, 19956691, 22718755, 23029472, 32238803, 25237187
Bmpr2 (Bone morphogenetic protein receptor type-2): listed by Baccin 2020, Cain 2020, CellTalkDB, ConnectomeDB2025, Ding 2016, NicheNet v1, OmniPath ligrecextra, Skelly 2018; inferred from the human pair; predicted; stimulation; Cytokine; secreted ligand; curators' verdict: not expressed; PMID 28646109, 15851468, 17311849, 22718755
Acvr1 (Activin receptor type-1): listed by Baccin 2020, Cain 2020, CellTalkDB, ConnectomeDB2025, LIANA mouse consensus, OmniPath ligrecextra, Skelly 2018; inferred from the human pair; stimulation; Cytokine; secreted ligand; curators' verdict: not expressed; PMID 20628059, 17311849, 19996292, 27252362
Acvr2a (Activin receptor type-2A): listed by Baccin 2020, Cain 2020, ConnectomeDB2025, NicheNet v1, OmniPath ligrecextra, Skelly 2018; inferred from the human pair; predicted; stimulation; Cytokine; secreted ligand; curators' verdict: not expressed; PMID 17311849, 22718755, 19996292, 22622516
Acvr2b (Activin receptor type-2B): listed by Baccin 2020, Cain 2020, ConnectomeDB2025, NicheNet v1, OmniPath ligrecextra, Skelly 2018; inferred from the human pair; predicted; stimulation; Cytokine; secreted ligand; curators' verdict: not expressed; PMID 15851468, 17311849, 22718755, 27252362, 26047946
Eng (Endoglin): listed by Baccin 2020, Cain 2020, ConnectomeDB2025, LIANA mouse consensus, OmniPath ligrecextra, Skelly 2018; inferred from the human pair; Cytokine; secreted ligand; curators' verdict: not expressed; PMID 17311849, 21737454, 28564608, 7068149, 31540324
Acvrl1+Bmpr2: listed by CellChatDB v2, LIANA mouse consensus; BMP10 signalling; secreted signaling; KEGG: mmu04350; PMID 26893264
Bmpr1b (Bone morphogenetic protein receptor type-1B): listed by Ding 2016, OmniPath ligrecextra; stimulation
Acvr2a+Acvrl1: listed by LIANA mouse consensus
Acvr2b+Acvrl1: listed by LIANA mouse consensus
Acvrl1+Acvr2a: listed by CellChatDB v2; BMP10 signalling; secreted signaling; KEGG: mmu04350; PMID 26893264
Alk (ALK tyrosine kinase receptor): listed by CellTalkDB; PMID 15851468, 24053899
Bmpr1a (Bone morphogenetic protein receptor type-1A): listed by OmniPath ligrecextra; stimulation

Ligand: Gdf2
Protein name: Growth/differentiation factor 2